MNXR110646: R06921

Reaction: 1,2-Dihydroxy-8-carboxynaphthalene (MNXM32154) + O2 (MNXM735438) = 2-Carboxy-2-hydroxy-8-carboxychromene (MNXM6696)
Mass and charge balanced.
Compounds:
- 1,2-Dihydroxy-8-carboxynaphthalene (MNXM32154; keggC:C14093), C11H8O4, charge 0, SMILES O=C(O)C1=CC=CC2=C1C(O)=C(O)C=C2
- O2 (MNXM735438; chebi:15379), O2, charge 0, SMILES O=O
- 2-Carboxy-2-hydroxy-8-carboxychromene (MNXM6696; chebi:34265), C11H8O6, charge 0, SMILES O=C(O)C1=C2OC(O)(C(=O)O)C=CC2=CC=C1
EC numbers: 1.13.-.-

The same reaction in each source database:
- KEGG R06921: 1,2-Dihydroxy-8-carboxynaphthalene + Oxygen <=> 2-Carboxy-2-hydroxy-8-carboxychromene
- ModelSEED rxn04730 (R06921): O2 + 1,2-Dihydroxy-8-carboxynaphthalene = H+ + 2-Carboxy-2-hydroxy-8-carboxychromene
